DNA-containing-diamino-hydro-formamidops (cpd26909) in ModelSEED biochemistry

formula C21H29N5O21P4R4, charge -4; SMILES *OP(=O)([O-])OC[C@H]1O[C@@H](*)C[C@@H]1OP(=O)([O-])OC[C@H]1O[C@@H](Nc2nc(N)[nH]c(=O)c2N(C)C=O)C[C@@H]1OP(=O)([O-])OC[C@H]1O[C@@H](*)C[C@@H]1OP(=O)([O-])O*

Synonyms: Fapy-7MeG; a 2,6-diamino-4-hydroxy-5N-methyl-formamidopyrimidine in DNA; a ring-opened 7-methylguanine in DNA

MetaCyc DNA-containing-diamino-hydro-formamidops

Consumed in:
- H2O + DNA-containing-diamino-hydro-formamidops <=> 2,6-diamino-4-hydroxy-5-formamidopyrimidine + DNA-N (rxn18019, EC 3.2.2.23)
- H2O + DNA-containing-diamino-hydro-formamidops <=> 2,6-Diamino-4-hydroxy-5-(N-methyl)formamidopyrimidine + DNA-containing-a-Apyrimidinic-Sites (rxn43097, EC 3.2.2.23)
- H2O + DNA-containing-diamino-hydro-formamidops <=> 2 H+ + 2,6-Diamino-4-hydroxy-5-(N-methyl)formamidopyrimidine + 5-Phospho-terminated-DNAs + 4-keto-2-pentenal + 3-Prime-Phosphate-Terminated-DNAs (rxn60515)